Transforming growth factor beta receptor type 3 (gene TGFBR3, UniProt Q03167, HMDBP14563); also called TGF-beta receptor type 3, TGFR-3, Betaglycan, Transforming growth factor beta receptor III, TGF-beta receptor type III

Organism: Homo sapiens
Specific function: Binds to TGF-beta. Could be involved in capturing and retaining TGF-beta for presentation to the signaling receptors.
Domains: Zona_pellucida (PF00100)

Associated metabolites
TGF-beta

Gene Ontology
Biological process: liver development; response to hypoxia; intracellular signal transduction; heart morphogenesis; organ regeneration; angiogenesis; regulation of protein binding; response to follicle-stimulating hormone stimulus; immune response; negative regulation of transforming growth factor beta receptor signaling pathway; transforming growth factor beta receptor signaling pathway; heart trabecula formation; ventricular septum morphogenesis; outflow tract morphogenesis; cell migration; epithelial to mesenchymal transition; ventricular cardiac muscle tissue morphogenesis; vasculogenesis; negative regulation of epithelial cell proliferation; response to prostaglandin E stimulus; BMP signaling pathway; definitive hemopoiesis; positive regulation of transforming growth factor beta receptor signaling pathway; regulation of transforming growth factor beta receptor signaling pathway; secondary palate development; cardiac epithelial to mesenchymal transition; pathway-restricted SMAD protein phosphorylation; ventricular compact myocardium morphogenesis; cardiac muscle cell proliferation; heart trabecula morphogenesis; negative regulation of cellular component movement; definitive erythrocyte differentiation; epicardium-derived cardiac fibroblast cell development; muscular septum morphogenesis; positive regulation of cardiac muscle cell proliferation; response to luteinizing hormone; transforming growth factor beta receptor complex assembly; vasculogenesis involved in coronary vascular morphogenesis
Cellular component: cytoplasm; extracellular vesicular exosome; extracellular space; integral to plasma membrane; cell surface; external side of plasma membrane; extracellular matrix; receptor complex; inhibin-betaglycan-ActRII complex
Molecular function: heparin binding; PDZ domain binding; glycosaminoglycan binding; transforming growth factor beta binding; fibroblast growth factor binding; coreceptor activity; SMAD binding; type II transforming growth factor beta receptor binding; transforming growth factor beta receptor binding; activin binding; transforming growth factor beta-activated receptor activity; transforming growth factor beta receptor activity, type III

References
PMID 14702039, PMID 15489334, PMID 16710414, PMID 16982625, PMID 1333192, PMID 10944857